# Osteoclast_differentiation
Type: phenotype
Organism: Homo sapiens
Identifier: SIGNOR-PH76

Curated causal relations that act on it:
1. TNFRSF11A (Tumor necrosis factor receptor superfamily member 11A) up-regulates Osteoclast_differentiation (phenotype) (indirect).
  Evidence (PMID 17572386; Homo sapiens): Osteoclasts are fully differentiated, multi-nucleated cells originating from the hematopoietic monocyte-macrophage linage. RANKL, a member of the tumor necrosis factor (TNF) superfamily, and its receptor RANK are essential regulators of osteoclast maturation and activation
2. TNFSF11 (Tumor necrosis factor ligand superfamily member 11) up-regulates Osteoclast_differentiation (phenotype) (indirect).
  Evidence (PMID 17572386; Homo sapiens): Osteoclasts are fully differentiated, multi-nucleated cells originating from the hematopoietic monocyte-macrophage linage. RANKL, a member of the tumor necrosis factor (TNF) superfamily, and its receptor RANK are essential regulators of osteoclast maturation and activation
3. TRAF6 (TNF receptor-associated factor 6) up-regulates Osteoclast_differentiation (phenotype) (indirect).
  Evidence (PMID 17572386; Homo sapiens): TRAF6 ubiquitin ligase is essential for RANKL signaling and osteoclast differentiation.